Organism: Flavobacterium psychrophilum (strain ATCC 49511 / DSM 21280 / CIP 103535 / JIP02/86)

Member: Thiazole synthase, gene thiG (FP0432), UniProt A6GWS0, EC 2.8.1.10
  [ThiS sulfur-carrier protein]-C-terminal-Gly-aminoethanethioate + 2-iminoacetate + 1-deoxy-D-xylulose 5-phosphate = [ThiS sulfur-carrier protein]-C-terminal Gly-Gly + 2-[(2R,5Z)-2-carboxy-4-methylthiazol-5(2H)-ylidene]ethyl phosphate + 2 H2O + H(+) [RHEA:26297]
  Location: Cytoplasm
  Function: Catalyzes the rearrangement of 1-deoxy-D-xylulose 5-phosphate (DXP) to produce the thiazole phosphate moiety of thiamine. Sulfur is provided by the thiocarboxylate moiety of the carrier protein ThiS. In vitro, sulfur can be provided by H(2)S.
  Evidence for the pathway: by sequence model

Sub-pathway: thiamine phosphate from 4-amino-2-methyl-5-diphosphomethylpyrimidine and 4-methyl-5-(2-phosphoethyl)-thiazole
Step 1 of 1: Thiamine-phosphate synthase, gene thiE (FP0431), UniProt A6GWR9, EC 2.5.1.3
  2-[(2R,5Z)-2-carboxy-4-methylthiazol-5(2H)-ylidene]ethyl phosphate + 4-amino-2-methyl-5-(diphosphooxymethyl)pyrimidine + 2 H(+) = thiamine phosphate + CO2 + diphosphate [RHEA:47844]
  2-(2-carboxy-4-methylthiazol-5-yl)ethyl phosphate + 4-amino-2-methyl-5-(diphosphooxymethyl)pyrimidine + 2 H(+) = thiamine phosphate + CO2 + diphosphate [RHEA:47848]
  4-methyl-5-(2-phosphooxyethyl)-thiazole + 4-amino-2-methyl-5-(diphosphooxymethyl)pyrimidine + H(+) = thiamine phosphate + diphosphate [RHEA:22328]
  Cofactors: Mg(2+)
  Evidence for the pathway: by sequence model

Pathway: thiamine diphosphate biosynthesis (cofactor biosynthesis) in Flavobacterium psychrophilum (strain ATCC 49511 / DSM 21280 / CIP 103535 / JIP02/86).
